MntR regulon
Listeria welshimeri serovar 6b str. SLCC5334, RegPrecise 3

Biological process: Manganese homeostasis
Effector: Manganese ion, (Mn2+)
Regulator family: DtxR
Regulator locus tag: lwe1897
Regulog: MntR - Listeriaceae
Regulator type: Transcription factor
Regulation mode: repressor
Size: 4 genes in 2 operons
Method: comparative genomics reconstruction; positions are relative to the first gene's start codon

Regulated operons:
- mntB-mntC-mntA. Site: AAAGTTGCTCTAAGGAAACATT at -68 (score 6.4). Genes: mntB (lwe1868): Manganese ABC transporter, inner membrane permease protein; mntC (lwe1867): Manganese ABC transporter, inner membrane permease protein; mntA (lwe1866): Manganese ABC transporter, inner membrane permease protein.
- mntH. Site: AATGTTTCCCGTAGTAAACTTT at -51 (score 6.4). Genes: mntH (lwe1441): Manganese transport protein MntH.
